A drug

[Properties]
* Formula: C18H26NO3. Br
* Exact mass: 383.1096
* Mol weight: 384.3079

[Efficacy]
* Antispasmodic, Muscarinic acetylcholine receptor antagonist

[Targets]
* muscarinic cholinergic receptor

[Pathways of the targets]
* Calcium signaling pathway (hsa04020)
* Neuroactive ligand-receptor interaction (hsa04080)
* Cholinergic synapse (hsa04725)

[Interactions]
* Drug interaction

[Class]
* Neuropsychiatric agent
* DG01491  Muscarinic cholinergic receptor antagonist

Name of this drug: Atropine methylbromide (JAN)
KEGG drug D03814

[Classification]
* Anatomical Therapeutic Chemical (ATC) classification > A ALIMENTARY TRACT AND METABOLISM > A03 DRUGS FOR FUNCTIONAL GASTROINTESTINAL DISORDERS > A03B BELLADONNA AND DERIVATIVES, PLAIN > A03BB Belladonna alkaloids, semisynthetic, quaternary ammonium compounds > A03BB02 Methylatropine
* Risk category of Japanese OTC drugs > Second-class OTC drugs > Inorganic and organic chemicals > Methylatropine
* Drug groups > Neuropsychiatric agent > DG01491  Muscarinic cholinergic receptor antagonist > DG01242  Methylatropine
* Target-based classification of drugs > G Protein-coupled receptors > Rhodopsin family > Acetylcholine (muscarinic) > CHRM

[Comment]
* Tropane derivative, Quaternary ammonium compound
* ATC code: A03BB02
* Chemical structure group: DG01242

[Cross-references]
* CAS: 2870-71-5
* PubChem: 47205891
* LigandBox: D03814
* NIKKAJI: J355.230F
